MNXR200378: reaction in the MetaNetX namespace

Reaction: AMP (MNXM728294) + an L-glutamyl-[tRNAGlu] (MNXM731033) = L-glutamyl-5'-AMP (MNXM747803) + a tRNAglu (MNXM90886)
Not balanced or not checked.
Compounds:
- AMP (MNXM728294; chebi:456215), C10H12N5O7P, charge -2, SMILES NC1=NC=NC2=C1N=CN2[C@@H]1O[C@H](COP(=O)([O-])[O-])[C@@H](O)[C@H]1O
- an L-glutamyl-[tRNAGlu] (MNXM731033; metacycM:Charged-GLT-tRNAs), C33H41N12O24P3*, charge -3, SMILES [*]OP(=O)([O-])OC[C@H]1O[C@@H](N2C=CC(N)=NC2=O)[C@H](O)[C@@H]1OP(=O)([O-])OC[C@H]1O[C@@H](N2C=CC(N)=NC2=O)[C@H](O)[C@@H]1OP(=O)([O-])OC[C@H]1O[C@@H](N2C=NC3=C(N)N=CN=C32)[C@H](OC(=O)[C@@H]([NH3+])CCC(=O)[O-])[C@@H]1O
- L-glutamyl-5'-AMP (MNXM747803; chebi:144941), C15H20N6O10P, charge -1, SMILES NC1=NC=NC2=C1N=CN2[C@@H]1O[C@H](COP(=O)([O-])OC(=O)[C@@H]([NH3+])CCC(=O)[O-])[C@@H](O)[C@H]1O
- a tRNAglu (MNXM90886; metacycM:GLT-tRNAs), C28H34N11O21P3*, charge -3, SMILES [*]OP(=O)([O-])OC[C@H]1O[C@@H](N2C=CC(N)=NC2=O)[C@H](O)[C@@H]1OP(=O)([O-])OC[C@H]1O[C@@H](N2C=CC(N)=NC2=O)[C@H](O)[C@@H]1OP(=O)([O-])OC[C@H]1O[C@@H](N2C=NC3=C(N)N=CN=C32)[C@H](O)[C@@H]1O

The same reaction in each source database:
- MetaCyc RXN-23907: (L-glutamyl)adenylate + a tRNAglu => an L-glutamyl-[tRNAGlu] + AMP + H+
